Text mining of the figure suggests these Homo sapiens genes: MEF2A, MEF2C, MEF2D

Caption: Schematic of the influence of Notch on MEF2C and myogenic bHLH factor interactions. Notch signaling interferes with the myogenic activity of MEF2C. In addition, the activity of MyoD and other myogenic bHLH factors is blocked by Notch through a MEF2C-independent pathway.
Paper: Activated Notch Inhibits Myogenic Activity of the MADS-Box Transcription Factor Myocyte Enhancer Factor 2C. Jeanne Wilson-Rawls, et al. Mol Cell Biol. 1999 Apr;19(4):2853-2862. PMC84078, F7
Pathway figure: Schematic of the influence of Notch on MEF2C and myogenic bHLH factor interactions
